MNXR182908: UDP-N-acetyl-D-glucosamine:phosphatidylinositol N-acetyl-D-glucosaminyltransferase

Reaction: UDP + 6-(N-acetyl-alpha-D-glucosaminyl)-1-phosphatidyl-1D-myo-inositol = UDP-N-acetyl-alpha-D-glucosamine + Phosphatidylinositol
Mass and charge balanced.
Compounds:
- UDP (MNXM1102128; chebi:58223), C9H11N2O12P2, charge -3, SMILES O=C1C=CN([C@@H]2O[C@H](COP(=O)([O-])OP(=O)([O-])[O-])[C@@H](O)[C@H]2O)C(=O)N1
- 6-(N-acetyl-alpha-D-glucosaminyl)-1-phosphatidyl-1D-myo-inositol (MNXM1104777; chebi:12194), C19H30NO18P*2, charge 0, SMILES [*]C(=O)OC[C@H](COP(=O)(O)O[C@@H]1[C@H](O)[C@H](O)[C@@H](O)[C@H](O)[C@H]1O[C@H]1O[C@H](CO)[C@@H](O)[C@H](O)[C@H]1NC(C)=O)OC([*])=O
- UDP-N-acetyl-alpha-D-glucosamine (MNXM1104529; chebi:57705), C17H25N3O17P2, charge -2, SMILES CC(=O)N[C@H]1[C@@H](OP(=O)([O-])OP(=O)([O-])OC[C@H]2O[C@@H](N3C=CC(=O)NC3=O)[C@H](O)[C@@H]2O)O[C@H](CO)[C@@H](O)[C@@H]1O
- Phosphatidylinositol (MNXM730331; seedM:cpd11715), C11H16O13P*2, charge -1, SMILES [*]C(=O)OC[C@@H](COP(=O)([O-])O[C@@H]1[C@H](O)[C@H](O)[C@@H](O)[C@H](O)[C@H]1O)OC([*])=O

The same reaction in each source database:
- ModelSEED rxn39349 (UDP-N-acetyl-D-glucosamine:phosphatidylinositol N-acetyl-D-glucosaminyltransferase): UDP-N-acetylglucosamine + Phosphatidylinositol = UDP + N-Acetyl-D-glucosaminylphosphatidylinositol
